Candidate Homo sapiens genes, from OCR of the figure and alias matching: HAND2-AS1, PTEN, MIR1271, MTOR
Candidate Mus musculus genes, from OCR of the figure and alias matching: Pten, Mir497, Mtor

Caption: MicroRNAs are involved in regulation of DDP response via the PI3K/AKT pathway in ovarian tumor cells
Paper: MicroRNAs as the critical regulators of Cisplatin resistance in ovarian cancer cells. Meysam Moghbeli. J Ovarian Res. 2021;14:127. PMC8485521, F2
Pathway figure: MicroRNAs as the critical regulators of Cisplatin resistance in ovarian cancer cells
